# CoV Membrane glycoprotein
Class: protein
Family: Coronavirus (CoV) proteins

Ligands:
1. JNJ-9676 (inhibitor, inhibition; sars-cov-2; PMID 40140563)